Organism: Bos taurus
Type: enzyme
General function: Involved in heparin binding

Associated metabolites
Heparin

Protein: C6H4ORF31 protein (gene C6H4ORF31, UniProt A6QPN7, BMDBP01392)